PCGF6: innate immunity interactions
Curated in InnateDB. Organism: Homo sapiens.

RNF2 (RING1B) physically associates with PCGF6 (physical association). anti bait coimmunoprecipitation, epithelial cell, prostate gland, PMID 24457600